cap1 (ZFIN:ZDB-GENE-030131-6459)
Organism: Danio rerio
Type: Gene Ontology causal activity model

Annotated activities:
- cap1 has actin monomer binding [PMID 15380064]
- cap1 acts causally upstream of or within somitogenesis [PMID 17689522]
- cap1 acts causally upstream of or within mesodermal cell migration [PMID 15380064]
- cap1 acts causally upstream of or within activation of adenylate cyclase activity [PMID 15380064]